MNXR115559: ABC-type oligosaccharide transporter

Reaction: H(+) (MNXM1) [side 1] + ADP (MNXM40333) [side 1] + an oligosaccharide (MNXM727756) [side 1] + phosphate (MNXM9) [side 1] = ATP (MNXM3) [side 1] + an oligosaccharide (MNXM727756) [side 2] + H2O (WATER) [side 1]
Mass and charge balanced. Transport between compartments.
EC numbers: 7.5.2.2 (ABC-type oligosaccharide transporter)

The same reaction in each source database:
- MetaCyc 3.6.3.18-RXN: an oligosaccharide [outside] + H2O [inside] + ATP [inside] => an oligosaccharide [inside] + phosphate [inside] + ADP [inside] + H+ [inside]
